# hedgehog
Organism: Homo sapiens
Source: HGNC, functional category of intercellular communication
Parent category: cell surface ligand

Members (3):
DHH, IHH, SHH